Fatty acid biosynthesis in Listeria monocytogenes serotype 4a (strain HCC23)

Class: Lipid metabolism

Member: Acyl carrier protein, gene acpP (LMHCC_0751), UniProt B8DDU6
  Location: Cytoplasm
  Function: Carrier of the growing fatty acid chain in fatty acid biosynthesis.
  Evidence for the pathway: by sequence model
